pterocarpan phytoalexins modification (maackiain, medicarpin, pisatin, phaseollin) (MetaCyc pathway)

9 reactions in ModelSEED biochemistry, ordered through shared intermediates.

1. Phaseollidin hydrate <=> H2O + Phaseollidin
  Phaseollidin-hydrate hydro-lyase, rxn03233; EC 4.2.1.97; dG'0 1.6 +/- 0.5 kcal/mol (eQuilibrator)
2. NADPH + H+ + (-)-Medicarpin <=> NADP + (-)-Vestitol
  unnamed reaction, rxn39853
3. 2 NADPH + O2 + 2 H+ + (-)-Vestitol => H2O + 2 NADP + 10,2'-dihydroxy-4'-methoxy-isoflav-8-ene-7-one
  unnamed reaction, rxn44368
4. O2 + H+ + (-)-Medicarpin + NADH-P-OR-NOP <=> H2O + NAD-P-OR-NOP + 1alpha-hydroxy-medicarpin
  medicarpin monooxygenase, rxn40701
5. NADPH + H+ + (-)-Maackiain <=> NADP + 7,2'-dihydroxy-4',5'-methylenedioxyisoflavan
  maackiain reductase, rxn41156
6. 2 NADPH + O2 + 2 H+ + 7,2'-dihydroxy-4',5'-methylenedioxyisoflavan => H2O + 2 NADP + 10,2'-dihydroxy-4',5'-methylenedioxy-isoflav-8-ene-7-one
  unnamed reaction, rxn45824
7. O2 + H+ + Phaseolin + NADH-P-OR-NOP <=> H2O + NAD-P-OR-NOP + 1alpha-hydroxy-phaseollone
  phaseollin monooxygenase, rxn45245
8. O2 + H+ + (-)-Maackiain + NADH-P-OR-NOP <=> H2O + NAD-P-OR-NOP + 1alpha-hydroxy-maackiain
  maackiain monooxygenase, rxn46545
9. O2 + Pisatin + Reduced flavin <=> H2O + Formaldehyde + H+ + Flavin + (+)-6a-Hydroxymaackiain
  unnamed reaction, rxn46685

Classes: Phytoalexin Degradation; Metabolic Clusters; Secondary Metabolite Degradation; Degradation/Utilization/Assimilation